# SCARB1 protein (gene SCARB1, UniProt A4IFC6, BMDBP02126)

Organism: Bos taurus
Type: enzyme
General function: Involved in high-density lipoprotein binding

## Associated metabolites
Cholesterol